MNXR160078: Short O-antigen polysaccharide consisting of 15 repeat units group O:63 to lipopolysaccharide ligase

Reaction: Extracellular lipopolysaccharide group O:63 with a short O antigen polysaccharide (MNXM1092185) + undecaprenyl diphosphate (MNXM1364680) = Periplasmic O antigen group O:63 polysaccharide with a short chain length (15 repeat units) (MNXM1092393) + Core oligosaccharide lipid A (MNXM47647)
Not balanced or not checked.
Compounds:
- Extracellular lipopolysaccharide group O:63 with a short O antigen polysaccharide (MNXM1092185; biggM:LPS63_ST)
- undecaprenyl diphosphate (MNXM1364680; chebi:53042), C55H92O7P2, charge 0, SMILES CC(C)=CCCC(C)=CCCC(C)=CCCC(C)=CCCC(C)=CCCC(C)=CCCC(C)=CCCC(C)=CCCC(C)=CCCC(C)=CCCC(C)=CCOP(=O)(O)OP(=O)(O)O
- Periplasmic O antigen group O:63 polysaccharide with a short chain length (15 repeat units) (MNXM1092393; biggM:OA63_ST)
- Core oligosaccharide lipid A (MNXM47647; biggM:colipa), C176H307N2O100P4, charge -7, SMILES CCCCCCCCCCCCCC(=O)OC(CCCCCCCCCCC)CC(=O)OC1C(NC(=O)CC(CCCCCCCCCCC)OC(=O)CCCCCCCCCCC)C(OCC2OC(OP(=O)([O-])O)C(NC(=O)CC(O)CCCCCCCCCCC)C(OC(=O)CC(O)CCCCCCCCCCC)C2O)OC(COC2(C(=O)[O-])CC(OC3(C(=O)[O-])CC(OC4(C(=O)[O-])CC(O)C(O)C(C(O)CO)O4)C(OC4OC(C)C(O)C(O)C4O)C(C(O)CO)O3)C(OC3OC(C(O)CO)C(OP(=O)([O-])O)C(OC4OC(C(O)COC5OC(C(O)CO)C(O)C(O)C5O)C(OP(=O)([O-])O)C(OC5OC(COC6OC(CO)C(O)C(O)C6O)C(O)C(OC6OC(CO)C(O)C(O)C6OC6OC(COC7OC(C(O)CO)C(O)C(O)C7O)C(O)C(O)C6O)C5O)C4O)C3O)C(C(O)CO)O2)C1OP(=O)([O-])O

The same reaction in each source database:
- BiGG OA63LST (Short O-antigen polysaccharide consisting of 15 repeat units group O:63 to lipopolysaccharide ligase): H+ + Undecaprenyl diphosphate + Extracellular lipopolysaccharide group O:63 with a short O antigen polysaccharide = Core oligosaccharide lipid A + Periplasmic O antigen group O:63 polysaccharide with a short chain length (15 repeat units)
